Caption: Metabolic pathways leading to VOC production in Aspergillus fumigatus: lipid peroxidation products and pyrazines. Bold numbers in parentheses correspond to the entries in and the GC peaks shown in . (A) Enzymatic or nonenzymatic oxidative breakdown of unsaturated fatty acids (here, linoleic acid) leads to volatile degradation products. A fungus-specific pathway leads to 1-octen-3-ol, whereas 2-pentylfuran is produced by plants and nonenzymatic oxidative lipid breakdown. (B) A. fumigatus produces several compounds containing pyrazine/piperazine heterocycles that may be the origin for the VOCs identified as pyrazines.
Paper: The Volatome of Aspergillus fumigatus. C. Heddergott, et al. Eukaryot Cell. 2014 Aug;13(8):1014-1025. PMC4135790, F5
Pathway figure: Metabolic pathways leading to VOC production in Aspergillus fumigatus: lipid peroxidation products and pyrazines
